Pathway: AMP biosynthesis via salvage pathway
Organism: Picosynechococcus sp. (strain ATCC 27264 / PCC 7002 / PR-6) (Agmenellum quadruplicatum)

Class: Purine metabolism

Sub-pathway: AMP from adenine
Step 1 of 1: Adenine phosphoribosyltransferase, gene apt (SYNPCC7002_A2549), UniProt B1XL39, EC 2.4.2.7
  AMP + diphosphate = 5-phospho-alpha-D-ribose 1-diphosphate + adenine [RHEA:16609]
  Location: Cytoplasm
  Function: Catalyzes a salvage reaction resulting in the formation of AMP, that is energically less costly than de novo synthesis.
  Evidence for the pathway: by sequence model
